# CHRNA5
Organism: Homo sapiens
Identifier: P30532
Protein name: Neuronal acetylcholine receptor subunit alpha-5

Regulation collected from pathway and interaction resources:
- Signalling regulators without a cited paper, each acts on CHRNA5: SLURP1, SLURP2 [CellChatDB]
- ASCL1 (Achaete-scute homolog 1) induces transcription of CHRNA5 [TRRUST, DoRothEA confidence D; PMID 20124469]
- Binding partners, no direction known: CHRNB2 [HINT, IntAct; PMID 33961781, 8663494]

Intercellular roles and location: cell surface, extracellular, intracellular, ion channel, plasma membrane, receptor, transmembrane, transporter